ATXN1-AS1 (Homo sapiens): relations recorded in Comparative Toxicogenomics Database

ATXN1-AS1 is affected by N(alpha)-methyl-L-tryptophan [PMID 31054353]; sodium arsenite [PMID 34032870].